Pathway figure: Advances in the study of RNA-binding proteins in diabetic complications
Paper: Advances in the study of RNA-binding proteins in diabetic complications. Xinyue Chen, et al. Mol Metab. 2022 Aug;62:101515. PMC9168169, F2
Automatic matches of the figure's words to Homo sapiens gene names (unchecked): ATG5, PDE3B, NLRP3, IL1B, PDX1, MFN2, INSIG1, IGF2, MTOR, JUND, DDX3X, HNRNPK

Caption: RNA-RBPs Interaction in Diabetes. Here, we summarized the main mechanisms on RNA-RBPs interaction in diabetes. HuR impairs circPPM1F translation, which promoted LPS-induced M1 macrophage activation via NF-κB signaling enhancement, thus exacerbating pancreas damage. Also, HuR interacts with the GLUT1 mRNA, potentially mediating post-transcriptional dysregulation and GLUT1-related metabolic disturbance in diabetes. Additionally, HuR might target IL-6 mRNA and enhances its stabilization, which promotes the development of inflammation in diabetes. TTP could inhibit NLRP3 expression in human macrophages by targeting the NLRP3 3′-untranslated region, which might influence the development of diabetes. Mfn2 play a critical role in diabetes through promoting glucose oxidation and insulin sensitivity. RBP HuD increased Mfn2 expression by binding to Mfn2 mRNA. Therefore, downregulation of HuD in diabetes contributes to impaired mitochondrial function, resulting in pancreatic β cell dysfunction. Also, downregulation of HuD accelerates the triglycerides production in pancreatic β cells by decreasing INSIG1 expression at the post-transcriptional level, thus enhancing nuclear translocation of the critical lipogenesis factor SREBP1c. In addition, HuD represses insulin translation through binding to the insulin mRNA and influences autophagosome formation in pancreatic β cells by promoting ATG5. CUGBP1 stabilizes the PDE3B mRNA, a phosphodiesterase that regulates cAMP hydrolysis, to reduce intracellular cAMP levels and impair GSIS. The depletion of SRp55 leads to β-cell apoptosis and impaired insulin secretion via regulating alternative splicing of multiple transcripts involved in insulin secretion and ER stress. IMP2 makes Pdx1 polypeptides stabilization via IGF2-AKT-GSK3β-PDX1 signaling pathway. mTOR phosphorylates IGF2BP2 and facilitates its binding to IGF-2 mRNA, thus enhancing IGF-2 expression. RBP hnRNPK targets the JUND mRNA in β cells with the bind of RNA helicase DDX3X, thus promoting β cell failure in T2D. RBPs: RNA binding proteins, HuR: human antigen R, circPPM1F: circular RNA protein phosphatase Mg2+/Mn2+ dependent 1F, LPS: lipopolysaccharide, NF-κB: nuclear factor kappa-B, GLUT1: glucose transporter 1, IL-6: interleukin 6, TTP: tristetraprolin, NLRP3: NLR family pyrin domain containing 3, Mfn2: Mitofusin-2, HuD: human antigen D, INSIG1: insulin-induced gene 1, SREBP1c: sterol regulatory element-binding protein 1, ATG5: autophagy-related gene 5, CUGBP1: CUG-binding protein 1, PDE3B: phosphodiesterase 3B, GSIS: glucose-stimulated insulin secretion, ER: endoplasmic reticulum, IMP2: IGF2 mRNA-binding protein 2, Pdx1: pancreatic and duodenal homeobox 1, mTOR: mammalian target of rapamycin, IGF2BP2: IGF2 mRNA-binding protein 2, IGF-2: insulin-like growth factor 2.
